Organism: Escherichia coli K-12
EC: 2.3.1.191
Copies in the complex: 3

Function
Involved in transferase activity. UDP-3-O-(3-hydroxytetradecanoyl)glucosamine + (R)-3-hydroxytetradecanoyl-[acyl-carrier-protein] = UDP-2,3-bis(3- hydroxytetradecanoyl)glucosamine + [acyl-carrier-protein].

Reactions catalysed
UDP-3-O-(3-hydroxymyristoyl)-α-D-glucosamine + (3R)-3-hydroxymyristoyl-[acp]  => Hydrogen Ion + a holo-[acyl-carrier protein] + UDP-2-N,3-O-bis[(3R)-3-hydroxytetradecanoyl]-α-D-glucosamine

Enzyme or complex: UDP-3-O-(R-3-hydroxymyristoyl)-glucosamine N-acyltransferase 	 (UDP-3-O-[3-hydroxymyristoyl] glucosamine N-acyltransferase, lpxD, UniProt P21645)